Reaction: H2O + O2 + 2-Methoxybenzyladenine <-> H2O + Adenine + 2-Methoxybenzaldehyde (SABIO-RK)

Zea mays: cytokinin dehydrogenase (EC 1.5.99.12), CKX1 (Q9T0N8). Source: Catalytic reaction of cytokinin dehydrogenase: preference fro quinones as electron acceptors (PMID 14965342).
  O2 + H2O + 2-Methoxybenzyladenine => Adenine + 2-Methoxybenzaldehyde + H2O; rate law Ternary Complex Mechanism; recombinant; pH 6.5, 37 °C; concentration(2-Methoxybenzyladenine) 0.00015 M, concentration(unknown compound) 4.5e-09 to 7.3e-07 M, kcat 0.4 s^-1